Possible Homo sapiens genes, matched automatically to the figure's text: MIR636, CDH1, NOTCH1, CDH2, TUG1, SOX2, MYC, GSC, ZEB1, HES5, HES1, TUSC7, NUMB

Caption: Interaction of different lncRNAs and lincRNA with NOTCH signaling pathway.
Paper: Influence of Long Non-Coding RNA in the Regulation of Cancer Stem Cell Signaling Pathways. Kevina Sonawala, et al. Cells. 2022 Nov;11(21):3492. PMC9656902, F2
Pathway figure: Influence of Long Non-Coding RNA in the Regulation of Cancer Stem Cell Signaling Pathways
